Silymarin (part 1 of 2)
Mus musculus, Comparative Toxicogenomics Database, MeSH D012838

Silymarin results in decreased expression of mRNA:
- Acta1, Atp2a1, Cox6a2, Cox7a1, Cox8b, Eef1a2, Eno3, Mb, Myl1, Mylpf, Tnnc1, Tnni2, Tnnt1 (PMID 22386810)

Silymarin results in decreased expression of protein:
- Parp1, Trp53 (PMID 20144634)
- Nos2 (PMID 20850421)

Silymarin results in increased expression of protein:
- Il10 (PMID 28454924)
- Txn1 (PMID 29054699)

Silymarin results in increased activity of protein:
- Nqo1 (PMID 12628514)

Silymarin results in increased phosphorylation of protein:
- Prkca (PMID 29753610)

Interactions in context:
- Silymarin inhibits the reaction [Pyrogallol results in increased expression of A2M mRNA] (PMID 20362636)
- Silymarin inhibits the reaction [[Maneb co-treated with Paraquat] results in decreased expression of ACADS mRNA] (PMID 23963992)
- Silymarin affects the reaction [Irinotecan results in increased expression of ACTA2 protein] (PMID 28454924)
- Silymarin inhibits the reaction [Carbon Tetrachloride results in increased expression of ACTA2 mRNA] (PMID 26297989, 29250925, 39800144)
- Silymarin inhibits the reaction [Carbon Tetrachloride results in increased expression of ACTA2 protein] (PMID 39800144)
- Silymarin inhibits the reaction [Pyrogallol results in increased expression of AK4 mRNA] (PMID 20362636)
- Silymarin inhibits the reaction [[Maneb co-treated with Paraquat] results in decreased expression of AKT1 mRNA] (PMID 23963992)
- Silymarin inhibits the reaction [Pyrogallol results in increased expression of ALDH1A1 mRNA] (PMID 20362636)
- Silymarin inhibits the reaction [[Maneb co-treated with Paraquat] results in decreased expression of ALDH5A1 mRNA] (PMID 23963992)
- Silymarin inhibits the reaction [Pyrogallol results in decreased expression of ASNS mRNA] (PMID 20362636)
- Silymarin inhibits the reaction [[Maneb co-treated with Paraquat] results in decreased expression of ATP6V1C1 mRNA] (PMID 23963992)
- Silymarin inhibits the reaction [Pyrogallol results in decreased expression of BAG4 mRNA] (PMID 20362636)
- Silymarin inhibits the reaction [[Maneb co-treated with Paraquat] results in increased expression of BAK1 mRNA] (PMID 23963992)
- Silymarin inhibits the reaction [Carbon Tetrachloride results in decreased expression of BAX mRNA] (PMID 29250925)
- Silymarin inhibits the reaction [[Lipopolysaccharides co-treated with Galactosamine] results in increased expression of BAX protein modified form] (PMID 20850421)
- Silymarin inhibits the reaction [[Maneb co-treated with Paraquat] results in increased expression of BAX mRNA] (PMID 23963992)
- Silymarin inhibits the reaction [[Paraquat co-treated with Maneb] results in increased expression of BAX protein] (PMID 20964710)
- Silymarin inhibits the reaction [Paraquat results in increased expression of BAX protein] (PMID 29054699)
- Silymarin inhibits the reaction [Carbon Tetrachloride results in increased expression of BCL2 mRNA] (PMID 29250925)
- Silymarin inhibits the reaction [[Lipopolysaccharides co-treated with Galactosamine] results in decreased expression of BCL2 protein modified form] (PMID 20850421)
- Silymarin inhibits the reaction [[Maneb co-treated with Paraquat] results in decreased expression of BCL2 mRNA] (PMID 23963992)
- Silymarin inhibits the reaction [Paraquat results in decreased expression of BCL2 protein] (PMID 29054699)
- Silymarin inhibits the reaction [Doxorubicin results in decreased expression of BCL2L1 protein] (PMID 20144634)
- Silymarin inhibits the reaction [[Maneb co-treated with Paraquat] results in increased expression of CALM1 mRNA] (PMID 23963992)
- Silymarin inhibits the reaction [[Maneb co-treated with Paraquat] results in increased expression of CASP1 mRNA] (PMID 23963992)
- Silymarin inhibits the reaction [Paraquat results in increased expression of CASP1 protein] (PMID 29054699)
- Silymarin inhibits the reaction [Paraquat results in increased expression of CASP1 protein modified form] (PMID 29054699)
- Silymarin inhibits the reaction [[Lipopolysaccharides co-treated with Galactosamine] results in increased expression of CASP3 protein modified form] (PMID 20850421)
- Silymarin inhibits the reaction [Mercuric Chloride results in increased activity of CASP3 protein] (PMID 15050407)
- Silymarin inhibits the reaction [Paraquat results in increased expression of CASP3 protein modified form] (PMID 29054699)
- Silymarin inhibits the reaction [[Lipopolysaccharides co-treated with Galactosamine] results in increased expression of CASP8 protein modified form] (PMID 20850421)
- Silymarin inhibits the reaction [[Maneb co-treated with Paraquat] results in increased expression of CASP9 mRNA] (PMID 23963992)
- Silymarin inhibits the reaction [[Paraquat co-treated with Maneb] results in increased expression of CASP9 protein] (PMID 20964710)
- [Ethanol co-treated with Lipopolysaccharides co-treated with Silymarin] results in decreased activity of CAT protein (PMID 37860953)
- Silymarin inhibits the reaction [Benzoyl Peroxide results in decreased activity of CAT protein] (PMID 10753220)
- Silymarin inhibits the reaction [Carbon Tetrachloride results in decreased activity of CAT protein] (PMID 25871905, 29250925, 39800144)
- Silymarin inhibits the reaction [Doxorubicin results in decreased expression of CAT protein] (PMID 36811345)
- Silymarin inhibits the reaction [Ethanol results in decreased activity of CAT protein] (PMID 28797650)
- Silymarin inhibits the reaction [[Lipopolysaccharides co-treated with Galactosamine] results in decreased expression of CAT protein] (PMID 35691465)
- Silymarin inhibits the reaction [[Lipopolysaccharides co-treated with Galactosamine] results in increased expression of CCL2 protein] (PMID 35691465)
- Silymarin inhibits the reaction [Pyrogallol results in increased expression of CDH11 mRNA] (PMID 20362636)
- Silymarin inhibits the reaction [[Maneb co-treated with Paraquat] results in decreased expression of CDK2 mRNA] (PMID 23963992)
- Silymarin inhibits the reaction [Pyrogallol results in decreased expression of CDK4 mRNA] (PMID 20362636)
- Silymarin inhibits the reaction [[Maneb co-treated with Paraquat] results in increased expression of CDKN1A mRNA] (PMID 23963992)
- Silymarin inhibits the reaction [Pyrogallol results in decreased expression of CDKN1C mRNA] (PMID 20362636)
- Silymarin inhibits the reaction [[Galactosamine co-treated with Lipopolysaccharides] results in decreased expression of CFLAR protein] (PMID 20850421)
- Silymarin inhibits the reaction [[Maneb co-treated with Paraquat] results in decreased expression of CLCA1 mRNA] (PMID 23963992)
- Silymarin inhibits the reaction [Carbon Tetrachloride results in increased expression of COL1A1 mRNA] (PMID 29250925, 32956689, 39800144)
- Silymarin inhibits the reaction [Carbon Tetrachloride results in increased expression of COX6A2 mRNA] (PMID 22386810)
- Silymarin inhibits the reaction [[Maneb co-treated with Paraquat] results in decreased expression of COX6B1 mRNA] (PMID 23963992)
- Silymarin inhibits the reaction [Carbon Tetrachloride results in increased expression of COX7A1 mRNA] (PMID 22386810)
- Silymarin inhibits the reaction [Carbon Tetrachloride results in increased expression of COX8B mRNA] (PMID 22386810)
- Silymarin inhibits the reaction [[Maneb co-treated with Paraquat] results in decreased expression of CREB1 mRNA] (PMID 23963992)
- Silymarin inhibits the reaction [[Maneb co-treated with Paraquat] results in increased expression of CTSL mRNA] (PMID 23963992)
- Silymarin inhibits the reaction [Carbon Tetrachloride results in increased expression of CYP2E1 mRNA] (PMID 39800144)
- Silymarin inhibits the reaction [Ethanol results in increased expression of and results in increased activity of CYP2E1 protein] (PMID 28797650)
- Silymarin inhibits the reaction [[Paraquat co-treated with Maneb] results in increased activity of CYP2E1 protein] (PMID 20964710)
- Silymarin inhibits the reaction [[Paraquat co-treated with Maneb] results in increased expression of CYP2E1 mRNA] (PMID 20964710)
- Silymarin inhibits the reaction [Pyrogallol results in decreased expression of DCBLD2 mRNA] (PMID 20362636)
- Silymarin inhibits the reaction [Pyrogallol results in increased expression of DDX3X mRNA] (PMID 20362636)
- Silymarin inhibits the reaction [[Maneb co-treated with Paraquat] results in decreased expression of EEF1G mRNA] (PMID 23963992)
- Silymarin inhibits the reaction [Pyrogallol results in decreased expression of EEF2 mRNA] (PMID 20362636)
- Silymarin inhibits the reaction [Pyrogallol results in decreased expression of EIF1A mRNA] (PMID 20362636)
- Silymarin inhibits the reaction [Pyrogallol results in increased expression of EIF4E2 mRNA] (PMID 20362636)
- Silymarin inhibits the reaction [Pyrogallol results in decreased expression of FAH mRNA] (PMID 20362636)
- Silymarin inhibits the reaction [[Maneb co-treated with Paraquat] results in increased expression of FAS mRNA] (PMID 23963992)
- Silymarin inhibits the reaction [[Maneb co-treated with Paraquat] results in increased expression of FGFR3 mRNA] (PMID 23963992)
- Silymarin inhibits the reaction [[Maneb co-treated with Paraquat] results in increased expression of FOS mRNA] (PMID 23963992)
- Silymarin inhibits the reaction [Pyrogallol results in decreased expression of GATA4 mRNA] (PMID 20362636)
- Silymarin inhibits the reaction [Ethanol results in decreased expression of GCLC mRNA] (PMID 39862944)
- Silymarin inhibits the reaction [Ethanol results in decreased expression of GCLC protein] (PMID 39862944)
- Silymarin promotes the reaction [[Lipopolysaccharides co-treated with Galactosamine] results in increased expression of GCLC mRNA] (PMID 35691465)
- Silymarin promotes the reaction [[Lipopolysaccharides co-treated with Galactosamine] results in increased expression of GCLM mRNA] (PMID 35691465)
- Silymarin inhibits the reaction [Carbon Tetrachloride results in decreased expression of GLP1R mRNA] (PMID 32956689)
- [Ethanol co-treated with Lipopolysaccharides co-treated with Silymarin] results in increased expression of GPT protein (PMID 37860953)
- Silymarin inhibits the reaction [Carbon Tetrachloride results in increased activity of GPT protein] (PMID 32956689)
- Silymarin inhibits the reaction [Carbon Tetrachloride results in increased expression of GPT protein] (PMID 39800144)
- Silymarin inhibits the reaction [Doxorubicin results in increased expression of GPT protein] (PMID 36811345)
- Silymarin inhibits the reaction [Ethanol results in increased activity of GPT protein] (PMID 28797650)
- Silymarin inhibits the reaction [Ethanol results in increased expression of GPT protein] (PMID 39862944)
- Silymarin inhibits the reaction [[Lipopolysaccharides co-treated with Galactosamine] results in increased expression of GPT protein] (PMID 30236599)
- Silymarin inhibits the reaction [[Maneb co-treated with Paraquat] results in decreased expression of GRB2 mRNA] (PMID 23963992)
- Silymarin inhibits the reaction [[Paraquat co-treated with Maneb] results in increased expression of GSTA4 mRNA] (PMID 20964710)
- Silymarin inhibits the reaction [[Maneb co-treated with Paraquat] results in decreased expression of GSTP1 mRNA] (PMID 23963992)
- Silymarin inhibits the reaction [Ethanol results in decreased expression of HMOX1 mRNA] (PMID 39862944)
- Silymarin promotes the reaction [[Lipopolysaccharides co-treated with Galactosamine] results in increased expression of HMOX1 mRNA] (PMID 35691465)
- Silymarin promotes the reaction [[Lipopolysaccharides co-treated with Galactosamine] results in increased expression of HMOX1 protein] (PMID 35691465)
- Silymarin inhibits the reaction [[Maneb co-treated with Paraquat] results in decreased expression of HSF1 mRNA] (PMID 23963992)
- Silymarin inhibits the reaction [[Maneb co-treated with Paraquat] results in decreased expression of HSPA1B mRNA] (PMID 23963992)
- Silymarin inhibits the reaction [Pyrogallol results in increased expression of HSPA8 mRNA] (PMID 20362636)
- Silymarin inhibits the reaction [[Maneb co-treated with Paraquat] results in increased expression of IFNG mRNA] (PMID 23963992)
- Silymarin inhibits the reaction [[Maneb co-treated with Paraquat] results in decreased expression of IGF1 mRNA] (PMID 23963992)
- [Ethanol co-treated with Lipopolysaccharides co-treated with Silymarin] results in increased expression of IL10 protein (PMID 37860953)
- Silymarin inhibits the reaction [Paraquat results in increased secretion of IL18 protein] (PMID 29054699)
- Silymarin inhibits the reaction [Benzoyl Peroxide results in increased expression of IL1A protein] (PMID 10753220)
- Silymarin inhibits the reaction [Carbon Tetrachloride results in increased expression of IL1B mRNA] (PMID 28428136)
- Silymarin inhibits the reaction [Carbon Tetrachloride results in increased expression of IL1B protein] (PMID 28428136, 29250925)
- Silymarin inhibits the reaction [[Glucose co-treated with lipopolysaccharide, Escherichia coli O111 B4] results in increased secretion of IL1B protein] (PMID 29753610)
- Silymarin inhibits the reaction [Irinotecan results in increased expression of IL1B protein] (PMID 28454924)
- Silymarin inhibits the reaction [[Lipopolysaccharides co-treated with Galactosamine] results in increased expression of IL1B mRNA] (PMID 35691465)
- Silymarin inhibits the reaction [[Lipopolysaccharides co-treated with Galactosamine] results in increased expression of IL1B protein] (PMID 35691465)
- Silymarin inhibits the reaction [[Maneb co-treated with Paraquat] results in increased expression of IL1B mRNA] (PMID 23963992)
- Silymarin inhibits the reaction [[Palmitic Acid co-treated with lipopolysaccharide, Escherichia coli O111 B4] results in increased secretion of IL1B protein] (PMID 29753610)
- Silymarin inhibits the reaction [Paraquat results in increased secretion of IL1B protein] (PMID 29054699)
- [Ethanol co-treated with Lipopolysaccharides co-treated with Silymarin] results in increased expression of IL6 protein (PMID 37860953)
- Silymarin inhibits the reaction [Carbon Tetrachloride results in increased expression of IL6 mRNA] (PMID 28428136)
- Silymarin inhibits the reaction [Carbon Tetrachloride results in increased expression of IL6 protein] (PMID 28428136)
- Silymarin inhibits the reaction [[Glucose co-treated with lipopolysaccharide, Escherichia coli O111 B4] results in increased secretion of IL6 protein] (PMID 29753610)
- Silymarin inhibits the reaction [Irinotecan results in increased expression of IL6 protein] (PMID 28454924)
- Silymarin inhibits the reaction [[Lipopolysaccharides co-treated with Galactosamine] results in increased expression of IL6 mRNA] (PMID 35691465)
- Silymarin inhibits the reaction [[Lipopolysaccharides co-treated with Galactosamine] results in increased expression of IL6 protein] (PMID 35691465)
- Silymarin inhibits the reaction [Carbon Tetrachloride results in increased phosphorylation of JAK1 protein] (PMID 28428136)
- Silymarin inhibits the reaction [Carbon Tetrachloride results in increased expression of KEAP1 mRNA] (PMID 39800144)
- Silymarin inhibits the reaction [Ethanol results in increased expression of KEAP1 mRNA] (PMID 39862944)
- Silymarin inhibits the reaction [Ethanol results in increased expression of KEAP1 protein] (PMID 39862944)
- Silymarin inhibits the reaction [[Lipopolysaccharides co-treated with Galactosamine] results in increased degradation of KEAP1 protein] (PMID 35691465)
- Silymarin promotes the reaction [[Lipopolysaccharides co-treated with Galactosamine] results in increased degradation of KEAP1 protein] (PMID 35691465)
- Silymarin inhibits the reaction [Pyrogallol results in increased expression of KIF5B mRNA] (PMID 20362636)
- Silymarin inhibits the reaction [[Maneb co-treated with Paraquat] results in decreased expression of MAP2 mRNA] (PMID 23963992)
- Silymarin inhibits the reaction [Carbon Tetrachloride results in increased phosphorylation of MAP2K1 protein] (PMID 32956689)
- Silymarin inhibits the reaction [[Maneb co-treated with Paraquat] results in decreased expression of MAP2K1 mRNA] (PMID 23963992)
- Silymarin inhibits the reaction [[Maneb co-treated with Paraquat] results in increased expression of MAP2K6 mRNA] (PMID 23963992)
- Silymarin inhibits the reaction [Cadmium Chloride results in increased phosphorylation of and results in increased activity of MAPK1 protein] (PMID 16728380)
- Silymarin inhibits the reaction [Cadmium results in increased phosphorylation of and results in increased activity of MAPK1 protein] (PMID 16728380)
- Silymarin inhibits the reaction [lipopolysaccharide, Escherichia coli O111 B4 results in increased phosphorylation of MAPK1 protein] (PMID 29753610)
- Silymarin inhibits the reaction [[Lipopolysaccharides co-treated with Galactosamine] results in increased expression of MAPK1 protein modified form] (PMID 20850421)
- Silymarin promotes the reaction [Glucose promotes the reaction [lipopolysaccharide, Escherichia coli O111 B4 results in increased phosphorylation of MAPK1 protein]] (PMID 29753610)
- Silymarin inhibits the reaction [Cadmium Chloride results in increased phosphorylation of and results in increased activity of MAPK3 protein] (PMID 16728380)
- Silymarin inhibits the reaction [Cadmium results in increased phosphorylation of and results in increased activity of MAPK3 protein] (PMID 16728380)
- Silymarin inhibits the reaction [lipopolysaccharide, Escherichia coli O111 B4 results in increased phosphorylation of MAPK3 protein] (PMID 29753610)
- Silymarin inhibits the reaction [[Lipopolysaccharides co-treated with Galactosamine] results in increased expression of MAPK3 protein modified form] (PMID 20850421)
- Silymarin promotes the reaction [Glucose promotes the reaction [lipopolysaccharide, Escherichia coli O111 B4 results in increased phosphorylation of MAPK3 protein]] (PMID 29753610)
- Silymarin inhibits the reaction [Cadmium Chloride results in increased phosphorylation of and results in increased activity of MAPK8 protein] (PMID 16728380)
- Silymarin inhibits the reaction [Cadmium results in increased phosphorylation of and results in increased activity of MAPK8 protein] (PMID 16728380)
- Silymarin inhibits the reaction [Cadmium Chloride results in increased phosphorylation of and results in increased activity of MAPK9 protein] (PMID 16728380)
- Silymarin inhibits the reaction [Cadmium results in increased phosphorylation of and results in increased activity of MAPK9 protein] (PMID 16728380)
- Silymarin inhibits the reaction [[Maneb co-treated with Paraquat] results in decreased expression of MAPT mRNA] (PMID 23963992)
- Silymarin inhibits the reaction [Carbon Tetrachloride results in increased expression of MIR128-1 mRNA] (PMID 39800144)
- Silymarin inhibits the reaction [Carbon Tetrachloride results in decreased expression of MIR200A mRNA] (PMID 39800144)
- Silymarin inhibits the reaction [Carbon Tetrachloride results in decreased expression of MIR29B-1 mRNA] (PMID 39800144)
- Silymarin inhibits the reaction [Carbon Tetrachloride results in decreased expression of MMP2 mRNA] (PMID 29250925)
- [Ethanol co-treated with Lipopolysaccharides co-treated with Silymarin] results in increased activity of MPO protein (PMID 37860953)
- Silymarin inhibits the reaction [Benzoyl Peroxide results in increased activity of MPO protein] (PMID 10753220)
- [Ethanol co-treated with Lipopolysaccharides co-treated with Silymarin] results in increased activity of NAGLU protein (PMID 37860953)
- Silymarin inhibits the reaction [Carbon Tetrachloride results in decreased expression of NFE2L2 mRNA] (PMID 39800144)
- Silymarin inhibits the reaction [Ethanol results in decreased expression of NFE2L2 mRNA] (PMID 39862944)
- Silymarin inhibits the reaction [Ethanol results in decreased expression of NFE2L2 protein] (PMID 39862944)
- Silymarin promotes the reaction [[Lipopolysaccharides co-treated with Galactosamine] results in increased expression of NFE2L2 mRNA] (PMID 30236599)
- Silymarin promotes the reaction [[Lipopolysaccharides co-treated with Galactosamine] results in increased expression of NFE2L2 protein] (PMID 30236599)
- Silymarin inhibits the reaction [Irinotecan results in increased expression of NFKB1 protein] (PMID 28454924)
- Silymarin inhibits the reaction [[Maneb co-treated with Paraquat] results in increased expression of NFKB1 mRNA] (PMID 23963992)
- Silymarin inhibits the reaction [Carbon Tetrachloride results in increased expression of NFKBIA mRNA] (PMID 32956689)
- Silymarin inhibits the reaction [[Lipopolysaccharides co-treated with Galactosamine] results in decreased expression of NFKBIA protein] (PMID 20850421)
- Silymarin inhibits the reaction [Paraquat results in increased expression of NLRP3 protein] (PMID 29054699)
- Silymarin inhibits the reaction [[Glucose co-treated with lipopolysaccharide, Escherichia coli O111 B4] results in increased expression of NOS2 protein] (PMID 29753610)
- Silymarin inhibits the reaction [lipopolysaccharide, Escherichia coli O111 B4 results in increased expression of NOS2 protein] (PMID 29753610)
- Silymarin inhibits the reaction [[Maneb co-treated with Paraquat] results in increased expression of NOS2 mRNA] (PMID 23963992)
- Silymarin inhibits the reaction [Carbon Tetrachloride results in decreased expression of NQO1 mRNA] (PMID 39800144)
- Silymarin inhibits the reaction [Ethanol results in decreased expression of NQO1 mRNA] (PMID 39862944)
- Silymarin inhibits the reaction [Ethanol results in decreased expression of NQO1 protein] (PMID 39862944)
- Silymarin promotes the reaction [[Lipopolysaccharides co-treated with Galactosamine] results in increased expression of NQO1 protein] (PMID 35691465)
- Silymarin inhibits the reaction [[Maneb co-treated with Paraquat] results in decreased expression of NTRK2 mRNA] (PMID 23963992)
- Silymarin inhibits the reaction [[Maneb co-treated with Paraquat] results in increased expression of OAZ2 mRNA] (PMID 23963992)
- Silymarin inhibits the reaction [Doxorubicin results in increased expression of PARP1 protein] (PMID 20144634)
- Silymarin inhibits the reaction [[Maneb co-treated with Paraquat] results in increased expression of PCDH7 mRNA] (PMID 23963992)
- Silymarin inhibits the reaction [Carbon Tetrachloride results in increased expression of PDGFB protein] (PMID 32956689)
- Silymarin inhibits the reaction [[Maneb co-treated with Paraquat] results in decreased expression of PDHA1 mRNA] (PMID 23963992)
